Organism: Helicobacter pylori (strain DSM 105292 / G27)

Member: UDP-N-acetylglucosamine 1-carboxyvinyltransferase, gene murA (HPG27_610), UniProt B5Z721, EC 2.5.1.7
  phosphoenolpyruvate + UDP-N-acetyl-alpha-D-glucosamine = UDP-N-acetyl-3-O-(1-carboxyvinyl)-alpha-D-glucosamine + phosphate [RHEA:18681]
  Location: Cytoplasm
  Evidence for the pathway: by sequence model
Member: UDP-N-acetylmuramoylalanine--D-glutamate ligase, gene murD (HPG27_454), UniProt B5Z6L9, EC 6.3.2.9
  UDP-N-acetyl-alpha-D-muramoyl-L-alanine + D-glutamate + ATP = UDP-N-acetyl-alpha-D-muramoyl-L-alanyl-D-glutamate + ADP + phosphate + H(+) [RHEA:16429]
  Location: Cytoplasm
  Evidence for the pathway: by sequence model
Member: UDP-N-acetylglucosamine--N-acetylmuramyl-(pentapeptide) pyrophosphoryl-undecaprenol N-acetylglucosamine transferase, gene murG (HPG27_1099), UniProt B5Z8F1, EC 2.4.1.227
  di-trans,octa-cis-undecaprenyl diphospho-N-acetyl-alpha-D-muramoyl-L-alanyl-D-glutamyl-meso-2,6-diaminopimeloyl-D-alanyl-D-alanine + UDP-N-acetyl-alpha-D-glucosamine = di-trans,octa-cis-undecaprenyl diphospho-[N-acetyl-alpha-D-glucosaminyl-(1->4)]-N-acetyl-alpha-D-muramoyl-L-alanyl-D-glutamyl-meso-2,6-diaminopimeloyl-D-alanyl-D-alanine + UDP + H(+) [RHEA:31227]
  Location: Cell inner membrane; Peripheral membrane protein; Cytoplasmic side
  Function: Cell wall formation. Catalyzes the transfer of a GlcNAc subunit on undecaprenyl-pyrophosphoryl-MurNAc-pentapeptide (lipid intermediate I) to form undecaprenyl-pyrophosphoryl-MurNAc-(pentapeptide)GlcNAc (lipid intermediate II).
  Evidence for the pathway: by sequence model
Member: Glutamate racemase, gene murI (HPG27_509), UniProt B5Z6S2, EC 5.1.1.3
  L-glutamate = D-glutamate [RHEA:12813]
  Evidence for the pathway: by sequence model

Pathway: peptidoglycan biosynthesis (cell wall biogenesis) in Helicobacter pylori (strain DSM 105292 / G27).
